Reaction: (2R,3S)-3-isopropylmalate hydro-lyase (2-isopropylmaleate-forming)
KEGG reaction R10170

Equation:
(2R,3S)-3-Isopropylmalate <=> alpha-Isopropylmalate

Compounds:
alpha-Isopropylmalate (C02504, C7H12O5)
(2R,3S)-3-Isopropylmalate (C04411, C7H12O5)

Substrate-product pairs:
alpha-Isopropylmalate / (2R,3S)-3-Isopropylmalate (RC03072)

Pathways:
2-Oxocarboxylic acid metabolism (map01210)
Biosynthesis of amino acids (map01230)

Enzymes:
3-isopropylmalate dehydratase (EC 4.2.1.33)

Orthologs:
3-isopropylmalate dehydratase (LEU1, K01702): budding yeast LEU1
3-isopropylmalate/(R)-2-methylmalate dehydratase large subunit (leuC, IPMI-L, K01703): Arabidopsis IIL1; E. coli leuC
3-isopropylmalate/(R)-2-methylmalate dehydratase small subunit (leuD, IPMI-S, K01704): Arabidopsis AT2G43090; E. coli leuD
3-isopropylmalate/methylthioalkylmalate dehydratase small subunit (MAM-IS, IPMI2, K21359): Arabidopsis IPMI2, IPMI1

Cross-references:
RHEA: 32290
